Type: protein
Organism: Homo sapiens

Curated causal relations that act on it:
- R2SP co-chaperone (complex: SPAG1, PIH1D2, RUVBL2, RUVBL1) stabilizes [this protein] by binding.
  Evidence (PMID 29844425; Homo sapiens): Systematic interaction analyses show that one RPAP3-like protein, SPAG1, binds PIH1D2 and RUVBL1/2 to form an R2TP-like complex termed R2SP. This co-chaperone is enriched in testis and among 68 of the potential clients identified, some are expressed in testis and others are ubiquitous. One substrate is liprin-α2, which organizes large signaling complexes. Remarkably, R2SP is required for liprin-α2 expression and for the assembly of liprin-α2 complexes, indicating that R2SP functions in quaternary protein folding.

Regulated entity: PPFIA2
Identifier: O75334
Protein name: Liprin-alpha-2